Reaction: L-Histidinal (MNXM1093207) + NADH (MNXM10) = L-histidinol (MNXM1281) + NAD(+) (MNXM8)
Not balanced or not checked.
Compounds:
- L-Histidinal (MNXM1093207; biggM:htdol__L)
- NADH (MNXM10; chebi:57945), C21H27N7O14P2, charge -2, SMILES NC(=O)C1=CN([C@@H]2O[C@H](COP(=O)([O-])OP(=O)([O-])OC[C@H]3O[C@@H](N4C=NC5=C4N=CN=C5N)[C@H](O)[C@@H]3O)[C@@H](O)[C@H]2O)C=CC1
- L-histidinol (MNXM1281; chebi:57699), C6H12N3O, charge 1, SMILES [NH3+][C@H](CO)CC1=CNC=N1
- NAD(+) (MNXM8; chebi:57540), C21H26N7O14P2, charge -1, SMILES NC(=O)C1=CC=C[N+]([C@@H]2O[C@H](COP(=O)([O-])OP(=O)([O-])OC[C@H]3O[C@@H](N4C=NC5=C4N=CN=C5N)[C@H](O)[C@@H]3O)[C@@H](O)[C@H]2O)=C1

The same reaction in each source database:
- BiGG: H+ + Nicotinamide adenine dinucleotide - reduced + L-Histidinal = L-Histidinol + Nicotinamide adenine dinucleotide

Names: L-Histidinol NAD oxidoreductase

Source identifiers: BiGG LHISO
MetaNetX MNXR159187
